MNXR134151: unspecific monooxygenase

Reaction: 5-Hydroxy-N,N-diisopropyltryptamine (MNXM166556) + Oxidized flavoprotein (MNXM729104) + methanol (MNXM729799) + H2O (WATER) = 5-methoxy-N,N-diisopropyltryptamine (MNXM38185) + Reduced flavoprotein (MNXM728240) + O2 (MNXM735438)
Not balanced or not checked.
Compounds:
- 5-Hydroxy-N,N-diisopropyltryptamine (MNXM166556; sabiorkM:24837)
- Oxidized flavoprotein (MNXM729104; sabiorkM:2683)
- methanol (MNXM729799; chebi:17790), CH4O, charge 0, SMILES [H]OC([H])([H])[H]
- H2O (WATER; mnx:WATER), H2O, charge 0, SMILES [H]O[H]
- 5-methoxy-N,N-diisopropyltryptamine (MNXM38185; chebi:48282), C17H26N2O, charge 0, SMILES COC1=CC2=C(C=C1)NC=C2CCN(C(C)C)C(C)C
- Reduced flavoprotein (MNXM728240; sabiorkM:2627)
- O2 (MNXM735438; chebi:15379), O2, charge 0, SMILES O=O
EC numbers: 1.14.14.1 (unspecific monooxygenase)

The same reaction in each source database:
- SABIO-RK 9966: O2 + Reduced flavoprotein + 5-Methoxy-N,N-diisopropyltryptamine = H2O + Methanol + Oxidized flavoprotein + 5-Hydroxy-N,N-diisopropyltryptamine
